Organism: Homo sapiens
Source: UniProt tissue, tissue

Members (4):
- APOBEC3A, NDOR1, NPB, NPW

Category: Colorectal adenocarcinoma